ACT1 (SGD:S000001855)
Organism: Saccharomyces cerevisiae S288C
Type: Gene Ontology causal activity model

Annotated activities:
- ACT1 acts in protein secretion [PMID 10793147]
- ACT1 acts in DNA repair [PMID 16135807]
- ACT1 acts in establishment of cell polarity [PMID 9864365]
- ACT1 acts in ascospore wall assembly [PMID 17118118]
- ACT1 acts in mitotic actomyosin contractile ring contraction [PMID 9732290]
- ACT1 acts in endocytosis [PMID 8590801]
- ACT1 acts in vacuole inheritance [PMID 8978821]
- ACT1 has structural constituent of cytoskeleton [PMID 6217414]
Other statements:
- ACT1 (located in actin cortical patch) [PMID 3967297]
- ACT1 (located in actin filament bundle) [PMID 3967297]
- ACT1 (located in actin filament) [PMID 6217414]
- ACT1 (located in cellular bud neck contractile ring) [PMID 3967297]
- ACT1 (part of Ino80 complex) [PMID 10952318]
- ACT1 (part of NuA4 histone acetyltransferase complex) [PMID 10911987]
- ACT1 (part of Swr1 complex) [PMID 16299513]